Operon: yhhQ
Organism: Escherichia coli K-12 MG1655
Source: RegulonDB 14.5
Location: 3609217-3609882, forward strand
Promoter sequences: the transcription start is the capital letter

Genes in order:
1. yhhQ (b3471): queuosine precursor transporter

Transcription units:
- yhhQ; activated by Nac. Weak evidence.
